Organism: Escherichia coli K-12
Assembly: Heteropentamer

Components:
- fecB (Fe(3+) dicitrate-binding periplasmic protein FecB, UniProt P15028), 1 copy
- fecD (Fe(3+) dicitrate transport system permease protein FecD, UniProt P15029), 1 copy
- fecC (Fe(3+) dicitrate transport system permease protein FecC, UniProt P15030), 1 copy
- fecE (Fe(3+) dicitrate transport ATP-binding protein FecE, UniProt P15031), 2 copies

Ligands: Ferric citrate (CHEBI:144421)
EC: 3.6.3
Evidence: biological system reconstruction evidence based on inference from background scientific knowledge used in manual assertion (ECO:0005547)
References: PMID 18634750, PMID 16718601, PMID 2651410

Complex: Ferric-citrate ABC transporter complex
Complex Portal accession: CPX-4403
Also called: Fe(3+) dicitrate transport complex; Iron(III) dicitrate transport complex

High affinity ferric citrate transporter which imports ferric citrate transported across the outer membrane by the ferric-citrate outer membrane transporter complex (CPX-3576). Member of the ATP-binding cassette (ABC) superfamily of transporters, prokaryote-type (PK-type) subfamily.

Properties: ATP-binding cassette (ABC) transporters are integral membrane proteins that actively transport molecules across the lipid membrane against a concentration gradient, using the energy derived from the hydrolysis of ATP. ABC transporters are composed of two transmembrane domains (TMDs) which are the integral membrane proteins and two nucleotide binding domain (NBDs) proteins associated with the TMDs on one side of the membrane. The TMDs form the transport channel and consist of several membrane-spanning alpha-helices. The NBDs bind and hydrolyse ATP. ATP binding induces conformational changes in the NBDs, forcing them into closer contact and forming the characteristic nucleotide sandwich dimer. This then causes a conformational change in the TMDs which results in the opening of the transport channel. The PK-type ABC transporters are importers that require additional periplasmic binding proteins to recruit substrates from the extracellular space and deliver them to the core transporter. Typically each component in PK-type ABC transporters is a separate protein, arising from an individual gene in an operon coding for the complete transporter.

Gene Ontology: ATP-binding cassette (ABC) transporter complex, substrate-binding subunit-containing (GO:0055052); ATPase activity (GO:0016887); ATP binding (GO:0005524); high-affinity ferric iron transmembrane transporter activity (GO:0015092); ferric iron binding (GO:0008199); iron import into cell (GO:0033212); membrane (GO:0016020); cellular iron ion homeostasis (GO:0006879)